OptFlux repository model AraGEM: Ether lipid metabolism New!
Organism: Arabidopsis thaliana
5 reactions and 10 genes.

1. short-chain dehydrogenase/reductase family protein (R04360_c), EC 1.1.1.101
   O-Alkylglycerone phosphate + NADPH -> 1-Alkyl-sn-glycero-3-phosphate + NADP+  (cytosol)
   Genes: AT5G10050

2. phospholipid/glycerol acyltransferase family protein (R04361_c), EC 2.3.1.51
   Acyl-CoA + 1-Alkyl-sn-glycero-3-phosphate -> CoA_c + 2-Acyl-1-alkyl-sn-glycero-3-phosphate  (cytosol)
   Genes: ATS2 [AT4G30580]

3. aminoalcoholphosphotransferase (AAPT1) (R07384_c), EC 2.7.8.1
   O-1-Alk-1-enyl-2-acyl-sn-glycero-3-phosphoethanolamine + CMP <-> 1-Alkenyl-2-acylglycerol + CDP-ethanolamine  (cytosol)
   Genes: AAPT1 [AT1G13560]

4. aminoalcoholphosphotransferase (AAPT1) (R06364_c), EC 2.7.8.1
   CDP-ethanolamine + 1-Alkyl-2-acylglycerol -> CMP + 1-Alkyl-2-acylglycerophosphoethanolamine  (cytosol)
   Genes: AAPT1 [AT1G13560]

5. phospholipase D alpha 2 / PLD alpha 2 (PLDALPHA2) (PLD2) / choline phosphatase 2 (R07385_c), EC 3.1.4.4
   O-1-Alk-1-enyl-2-acyl-sn-glycero-3-phosphoethanolamine + H2O_c -> 2-Acyl-1-(1-alkenyl)-sn-glycero-3-phosphate + Ethanolamine  (cytosol)
   Genes: PLDEPSILON [AT1G55180] or PLDBETA1 [AT2G42010] or PLDP2 [AT3G05630] or PLDALPHA1 [AT3G15730] or PLDGAMMA3 [AT4G11840] or PLDGAMMA1 [AT4G11850] or PLDALPHA3 [AT5G25370]